Relations of Homo sapiens CSNK1A1 in INOH, through Pathway Commons
The pairs below are inferred automatically from reactions and complexes. Any citations are for those, not for the pair itself. Where INOH names a whole class, such as kinases, every member is listed, tested or not.

CSNK1A1 changes the state of AKT1 [PMID 13678960, 15996891, 16303314]; AKT2 [PMID 13678960, 15996891, 16303314]; AKT3 [PMID 13678960, 15996891, 16303314].
CSNK1A1 controls phosphorylation of AKT1 [PMID 15996891, 16303314]; AKT2 [PMID 15996891, 16303314]; AKT3 [PMID 15996891, 16303314].